MNXR200528: reaction in the MetaNetX namespace

Reaction: 4 PMF (MNXM01) [side 1] + an electron-transfer quinol (MNXM162252) [side 1] = 4 PMF (MNXM01) [side 2] + an electron-transfer quinone (MNXM2824) [side 1] + 2 e(-) (MNXM861) [side 1]
Not balanced or not checked. Transport between compartments.

The same reaction in each source database:
- MetaCyc RXN-24081: an electron-transfer quinone [inside] + 4 H+ [outside] + 2 E- [inside] => an electron-transfer quinol [inside] + 2 H+ [inside]
